MNXR179850: R__gibberellin_1__2_oxoglutarate_oxygen_oxidoreductase__2beta_hydroxylating_

Reaction: 65 Gibberellin A4 (MNXM1364183) + 84 2-oxoglutarate (MNXM1368744) + 65 O2 (MNXM735438) = 70 Gibberellin A34 (MNXM1364237) + 65 CO2 (MNXM13) + 65 succinate (MNXM25)
Not balanced or not checked.
Compounds:
- Gibberellin A4 (MNXM1364183; keggC:C11864), C19H24O5, charge 0, SMILES C=C1C[C@]23C[C@H]1CC[C@H]2[C@@]12CC[C@H](O)[C@](C)(C(=O)O1)[C@H]2[C@@H]3C(=O)O
- 2-oxoglutarate (MNXM1368744; chebi:16810), C5H4O5, charge -2, SMILES O=C([O-])CCC(=O)C(=O)[O-]
- O2 (MNXM735438; chebi:15379), O2, charge 0, SMILES O=O
- Gibberellin A34 (MNXM1364237; keggC:C11868), C19H24O6, charge 0, SMILES C=C1C[C@]23C[C@H]1CC[C@H]2[C@@]12C[C@H](O)[C@H](O)[C@](C)(C(=O)O1)[C@H]2[C@@H]3C(=O)O
- CO2 (MNXM13; chebi:16526), CO2, charge 0, SMILES O=C=O
- succinate (MNXM25; chebi:30031), C4H4O4, charge -2, SMILES O=C([O-])CCC(=O)[O-]

The same reaction in each source database:
- ModelSEED rxn31507 (R__gibberellin_1__2_oxoglutarate_oxygen_oxidoreductase__2beta_hydroxylating_; R_R06338_c; R_gibberellin_1__2_oxoglutarate_oxygen_oxidoreductase__2beta_hydroxylating_): 65 O2 + 84 2-Oxoglutarate + 65 Gibberellin A4 = 65 CO2 + 65 Succinate + 70 Gibberellin A34
